MNXR168757: reaction in the MetaNetX namespace

Reaction: 2 malonyl-CoA (MNXM1106093) + 3-methylundecanoyl-CoA (MNXM145741) + 2 H(+) (MNXM1) = 2 CO2 (MNXM13) + 4-hydroxy-6-(2-methyldecyl)-pyran-2-one (MNXM146958) + 3 CoA (MNXM727276)
Mass and charge balanced.

The same reaction in each source database:
- Rhea 45880: 3-methylundecanoyl-CoA + 2 malonyl-CoA + 2 H(+) = 4-hydroxy-6-(2-methyldecyl)-pyran-2-one + 2 CO2 + 3 CoA
